1,7-Dimethylxanthine + NADH + H+ + Oxygen <=> 1-Methylxanthine + NAD+ + Formaldehyde + H2O
KEGG reaction R07959

Equation:
1,7-Dimethylxanthine + NADH + H+ + Oxygen <=> 1-Methylxanthine + NAD+ + Formaldehyde + H2O

Compounds:
- H2O (C00001, H2O)
- NAD+ (C00003, C21H28N7O14P2)
- NADH (C00004, C21H29N7O14P2)
- Oxygen (C00007, O2)
- Formaldehyde (C00067, CH2O)
- H+ (C00080, H)
- 1,7-Dimethylxanthine (C13747, C7H8N4O2)
- 1-Methylxanthine (C16358, C6H6N4O2)

Substrate-product pairs:
- NAD+ / NADH (RC00001)
- Formaldehyde / 1,7-Dimethylxanthine (RC01797)
- 1,7-Dimethylxanthine / 1-Methylxanthine (RC01827)

Pathways:
- Caffeine metabolism (map00232)
- Metabolic pathways (map01100)
- Biosynthesis of secondary metabolites (map01110)

Enzymes:
- (EC 1.13.12.-)

Comment:
- paraxanthine demethylase
